Operon: yihPO
Species: Escherichia coli K-12 MG1655
Database: RegulonDB 14.5
Location: 4064363-4067194, reverse strand
Promoter sequences: the transcription start is the capital letter

Genes in order:
1. yihP (b3877): putative 2,3-dihydroxypropane-1-sulfonate export protein
2. yihO (b3876): putative sulfoquinovose transporter

Transcription units:
- yihP, yihO. Weak evidence, PMID 32571968.
